Oxidative phosphorylation in Bacillus spizizenii (strain ATCC 23059 / NRRL B-14472 / W23) (Bacillus subtilis subsp. spizizenii)

Class: Energy metabolism

Member: Quinol oxidase subunit 1, gene qoxB (BSUW23_18870), UniProt E0TW66, EC 1.10.3.-
  2 a quinol + O2 = 2 a quinone + 2 H2O [RHEA:55376]
  Cofactors: Cu cation, ferriheme a
  Location: Cell membrane; Multi-pass membrane protein
  Function: Catalyzes quinol oxidation with the concomitant reduction of oxygen to water. Major component for energy conversion during vegetative growth.
